dbx1a (ZFIN:ZDB-GENE-000128-8)
Organism: Danio rerio
Type: Gene Ontology causal activity model

Annotated activities:
- dbx1a acts causally upstream of or within cell differentiation in spinal cord [genetic interaction: PMID 17994542]